Azides
Homo sapiens, Comparative Toxicogenomics Database, MeSH D001386

Azides affects the localization of protein:
- BAX (PMID 21160028)

Azides results in increased activity of protein:
- BAX (PMID 21160028)

Interactions in context:
- BCL2 protein inhibits the reaction [Azides affects the localization of BAX protein] (PMID 21160028)
- BCL2 protein inhibits the reaction [Azides results in increased activity of BAX protein] (PMID 21160028)
- DNM1L protein promotes the reaction [Azides results in increased activity of BAX protein] (PMID 21160028)
- MFN1 protein inhibits the reaction [Azides results in increased activity of BAX protein] (PMID 21160028)
- MFN2 protein inhibits the reaction [Azides results in increased activity of BAX protein] (PMID 21160028)
- BCL2 protein results in decreased susceptibility to Azides (PMID 21160028)
- DNM1L protein results in increased susceptibility to Azides (PMID 21160028)
- MFN1 protein results in decreased susceptibility to Azides (PMID 21160028)
- MFN2 protein results in decreased susceptibility to Azides (PMID 21160028)
- Azides inhibits the reaction [SLC5A6 protein results in increased transport of Biotin] (PMID 15561972)
- Azides promotes the reaction [Copper binds to SOD1 protein] (PMID 15620721)
